L-Glutamate (cpd00023) in ModelSEED biochemistry (part 2 of 2)

formula C5H8NO4, charge -1, mass 146.0; SMILES [NH3+][C@@H](CCC(=O)[O-])C(=O)[O-]; InChIKey WHUUTDBJXJRKMK-VKHMYHEASA-M

Synonyms: (2S)-2-ammoniopentanedioate; 1-amino-propane-1,3-dicarboxylic acid; 2-aminopentanedioic acid; E; GLU; Glutamate; Glutaminic acid; L-Glutamic acid

KEGG C00025; MetaCyc GLT; ChEBI 29985; BiGG glu__L

- H2O + (13R)-S-glutathionyl-(14S)-hydroxy-(4Z,7Z,9E,11E,16Z,19Z)-docosahexaenoate <=> L-Glutamate + (13R)-S-cysteinylglycinyl-(14S)-hydroxy-(4Z,7Z,9E,11E,16Z,19Z)-docosahexaenoate (rxn53516)
- H2O + L-Glutamine + 7-cyano-7-carbaguanosine(15) in tRNA <=> L-Glutamate + archaeosine(15) in tRNA (rxn53629)
- H2O + N(5)-(cytidine 5'-diphosphoramidyl)-L-glutamine <=> L-Glutamate + H+ + cytidine 5'-diphosphoramidate (rxn54270)
- 2-Oxoglutarate + p-Aminophenylalanine <=> L-Glutamate + 3-(4-aminophenyl)pyruvate (rxn54657)
- H2O + (L-glutamyl)(n+1)-gamma-L-glutamyl-L-glutamyl-[protein] <=> L-Glutamate + (L-glutamyl)(n)-gamma-L-glutamyl-L-glutamyl-[protein] (rxn54777)
- H2O + gamma-L-glutamyl-L-glutamyl-[protein] <=> L-Glutamate + L-glutamyl-[protein] (rxn54809)
- 2-Oxoglutarate + Cadaverine <=> L-Glutamate + 5-Aminopentanal (rxn55096)
- H2O + C-terminal L-alpha-aminoacyl-L-glutamyl-L-glutamyl-[tubulin] <=> L-Glutamate + C-terminal L-alpha-aminoacyl-L-glutamyl-[tubulin] (rxn55536)
- H2O + C-terminal L-alpha-aminoacyl-L-glutamyl-[tubulin] <=> L-Glutamate + C-terminal L-alpha-aminoacyl-[tubulin] (rxn55537)
- H2O + S-[(2E,6E,10E)-geranylgeranyl]-L-glutathione <=> L-Glutamate + S-[(2E,6E,10E)-geranylgeranyl]-L-cysteinylglycine (rxn55793)
- 2-Oxoglutarate + L-Kynurenine => H2O + L-Glutamate + Kynurenate (rxn55892)
- 2-Oxoglutarate + 3-Hydroxykynurenine => H2O + L-Glutamate + Xanthurenate (rxn55971)
- 2-Oxoglutarate + 3-Hydroxy-L-phenylalanine <=> L-Glutamate + 3-(3-hydroxyphenyl)pyruvate (rxn56254)
- H2O + 2 L-Glutamine + Chorismate <=> NH3 + 2 L-Glutamate + ADC (rxn56730)
- H2O + L-Glutamine + 2-amino-2-deoxyisochorismic acid <=> NH3 + L-Glutamate + ADC (rxn56738)
- 2-Oxoglutarate + (S)-2-Aminobutanoate <=> L-Glutamate + 2-Oxobutyrate (rxn56882)
- L-Glutamate [outside] + H+ [outside] + K+ [inside] + 3 Na+ [outside] <=> L-Glutamate [inside] + H+ [inside] + K+ [outside] + 3 Na+ [inside] (rxn56978)
- L-Glutamate [outside] + L-Aspartate [inside] + H+ [outside] <=> L-Glutamate [inside] + L-Aspartate [outside] + H+ [inside] (rxn56994)
- 2-Oxoglutarate + Spermidine <=> L-Glutamate + 1-(3-aminopropyl)-4-aminobutanal (rxn57518)
- H2O + Tubulins <=> L-Glutamate + a delta2-tubulin (rxn57651)
- H2O + a delta2-tubulin <=> L-Glutamate + a delta3-tubulin (rxn57933)
- H2O + beta-Citryl-L-glutamate <=> L-Glutamate + Citrate (rxn58247)
- Charged-GLT-tRNAs + Protein-Serines <=> L-Glutamate + H+ + GLT-tRNAs + Thyroglobulin-aminoacrylates (rxn58308)
- Charged-GLT-tRNAs + Proteins-L-Threonines <=> L-Glutamate + H+ + GLT-tRNAs + a [protein]-dehydrobutyrine (rxn58339)
- H2O + ATP + L-Glutamine + GlcNAc-(1->4)-MurNAc(oyl-L-Ala-gamma-D-Glu-L-Lys-D-Ala-D-Ala)-diphosphoundecaprenol <=> ADP + Phosphate + L-Glutamate + H+ + GlcNAc-(1->4)-MurNAc(oyl-L-Ala-gamma-D-iGln-L-Lys-D-Ala-D-Ala)-diphosphoundecaprenol (rxn58486)
- H2O + 4-(N-(S-glutathionylacetyl)amino) phenylarsonous acid <=> L-Glutamate + 4-(N-(S-cysteinylglycylacetyl)amino) phenylarsonous acid (rxn58970)
- H2O + THF-GLU-N <=> L-Glutamate + Tetrahydrofolate (rxn59572)
- a [protein]-3-O-(L-glutamyl)-L-threonine <=> L-Glutamate + 2 H+ + a [protein]-dehydrobutyrine (rxn59602)
- 2-Oxoglutarate + Pyoverdine I <=> L-Glutamate + 2-oxoglutarate-pyoverdine I (rxn59620)
- 2 H2O + 2 L-Glutamine => 2 NH3 + 2 L-Glutamate (rxn59696)
- a [protein]-3-O-(L-glutamyl)-L-serine <=> L-Glutamate + 2 H+ + Thyroglobulin-aminoacrylates (rxn59758)
- 2-Oxoglutarate + D-Lysine <=> L-Glutamate + (R)-2-amino-6-oxohexanoate (rxn59944)
- 2-Oxoglutarate + dTDP-4-amino-4-deoxy-3-methyl-beta-L-rhamnose <=> L-Glutamate + dTDP-4-dehydro-3-methyl-beta-L-rhamnose (rxn60005)
- H2O + L-5-N-hydroxyglutamine <=> L-Glutamate + H+ + Hydroxylamine (rxn60321)
- 2-Oxoglutarate + L-Phenylglycine <=> L-Glutamate + Benzoylformate (rxn60335)
- H2O + ATP + L-Glutamine + UDP-3-acetamido-2-(seryl)amino-2,3-dideoxy-alpha-D-glucuronate => ADP + Phosphate + L-Glutamate + H+ + UDP-3-acetamido-2,3-dideoxy-2-(seryl)amino-alpha-D-glucuronamide (rxn60466)
- 2-Oxoglutarate + UDP-2-acetamido-3-amino-2,3-dideoxy-alpha-D-glucopyranose <=> L-Glutamate + UDP-2-deoxy-2-acetamido-3-dehydro-alpha-D-glucopyranose (rxn60535)
Consumed in:
- NAD + 2 L-Glutamate <=> NADH + 2-Oxoglutarate + L-Glutamine + H+ (rxn00069, EC 1.4.1.14)
- NADP + 2 L-Glutamate <=> NADPH + 2-Oxoglutarate + L-Glutamine + H+ (rxn00085, EC 1.4.1.13)
- ATP + L-Glutamate <=> ADP + L-Glutamyl 5-phosphate (rxn00179, EC 2.7.2.11)
- ATP + L-Glutamate <=> ADP + alpha-D-Glutamyl phosphate (rxn00180)
- ATP + L-Glutamate <=> ADP + L-Glutamyl 1-phosphate (rxn00181, EC 2.7.2.13)
- H2O + NAD + L-Glutamate <=> NADH + NH3 + 2-Oxoglutarate + H+ (rxn00182, EC 1.4.1.2, 1.4.1.3)
- H2O + NADP + L-Glutamate <=> NADPH + NH3 + 2-Oxoglutarate + H+ (rxn00184, EC 1.4.1.3, 1.4.1.4)
- H2O + O2 + L-Glutamate => NH3 + 2-Oxoglutarate + H2O2 (rxn00185, EC 1.4.3.11)
- ATP + NH3 + L-Glutamate <=> ADP + Phosphate + L-Glutamine + H+ (rxn00187, EC 6.3.1.2)
- Acetyl-CoA + L-Glutamate <=> CoA + H+ + N-Acetyl-L-glutamate (rxn00192, EC 2.3.1.1)
- L-Glutamate <=> D-Glutamate (rxn00193, EC 5.1.1.3)
- L-Glutamate + H+ => CO2 + GABA (rxn00194, EC 4.1.1.15)
- ATP + L-Glutamate + L-Cysteine => ADP + Phosphate + H+ + gamma-Glutamylcysteine (rxn00646, EC 6.3.2.2)
- ATP + L-Glutamate + Tetrahydrofolate <=> ADP + Phosphate + H+ + THF-L-glutamate (rxn00689, EC 6.3.2.17)
- L-Glutamate + Dopaquinone => 14 H+ + Pyrroloquinoline-quinone (rxn00750)
- ATP + L-Glutamate + Methanamine <=> ADP + Phosphate + H+ + N5-Methyl-L-glutamine (rxn01159, EC 6.3.4.12)
- L-Glutamate + Methanamine <=> NH3 + N-Methyl-L-glutamate (rxn01160, EC 2.1.1.21)
- ATP + L-Glutamate + 10-Formyltetrahydrofolate <=> ADP + Phosphate + H+ + 10-Formyl-THF-L-glutamate (rxn01210, EC 6.3.2.12, 6.3.2.17)
- ATP + L-Glutamate + Histamine <=> ADP + Phosphate + 2 H+ + N(alpha)-gamma-L-Glutamylhistamine (rxn01552, EC 6.3.2.18)
- ATP + L-Glutamate + Histamine <=> PPi + AMP + 2 H+ + N(alpha)-gamma-L-Glutamylhistamine (rxn01553, EC 6.3.2.18)
- ATP + L-Glutamate + Dihydropteroate <=> ADP + Phosphate + H+ + Dihydrofolate (rxn01603, EC 6.3.2.12, 6.3.2.17)
- L-Glutamate + N-Acetylornithine <=> Ornithine + N-Acetyl-L-glutamate (rxn01636, EC 2.3.1.35)
- L-Glutamate + Formamide => H2O + N-Formimino-L-glutamate (rxn01639, EC 3.5.3.8)
- L-Glutamate + 5-Formiminotetrahydrofolate <=> Tetrahydrofolate + N-Formimino-L-glutamate (rxn01641, EC 2.1.2.5)
- ATP + L-Glutamate + Ethylamine <=> ADP + Phosphate + H+ + L-Theanine (rxn02096, EC 6.3.1.6)
- L-Glutamate + 5-Formyltetrahydrofolate <=> H+ + Tetrahydrofolate + N-Formyl-L-glutamate (rxn02283, EC 2.1.2.5)
- L-Glutamate + L-3-Cyanoalanine <=> H2O + gamma-Glutamyl-beta-cyanoalanine (rxn02791, EC 2.3.2.2)
- L-Glutamate + H+ + L-3-Cyanoalanine <=> H2O + CO2 + gamma-Glutamyl-3-aminopropiononitrile (rxn02792, EC 2.3.2.2)
- L-Glutamate + 3-Phosphonopyruvate <=> 2-Oxoglutarate + Phosphonoalanine (rxn02844, EC 2.6.1.-)
- L-Glutamate + 4-Hydroxyphenylacetyl-CoA <=> CoA + H+ + p-Hydroxyphenylacetylglutamate (rxn03267, EC 2.3.1.14)
- L-Glutamate + LTE4 <=> H2O + LTF4 (rxn03523, EC 2.3.2.-)
- 2 L-Glutamate + Cob(II)yrinate diamide => 2 H2O + 2 ATP + 2 L-Glutamine + Cobyrinate (rxn04053, EC 6.3.1.-)
- L-Glutamate + dTDP-3-oxo-6-deoxy-D-glucose <=> 2-Oxoglutarate + dTDP-3-amino-3,6-dideoxy-D-glucose (rxn04285, EC 2.6.1.89)
- L-Glutamate + dTDP-3-oxo-4,6-dideoxy-D-glucose <=> 2-Oxoglutarate + dTDP-3-amino-3,4,6-trideoxy-D-glucose (rxn04288, EC 2.6.1.-)
- L-Glutamate + N2-Acetyl-L-aminoadipate semialdehyde <=> 2-Oxoglutarate + N2-Acetyl-L-lysine (rxn04659, EC 2.6.1.-)
- L-Glutamate + L-Aspartate4-semialdehyde <=> 2-Oxoglutarate + L-2,4-Diaminobutyrate (rxn04786, EC 2.6.1.-, 2.6.1.76)
- L-Glutamate + 3''-Deamino-3''-oxonicotianamine => 2-Oxoglutarate + Nicotianamine (rxn05037, EC 2.6.1.80)
- L-Glutamate + 4-methylthio 2-oxobutyrate <=> 2-Oxoglutarate + L-Methionine (rxn05108, EC 2.6.1.5, 2.6.1.57)
- ATP + L-Glutamate + Putrescine <=> ADP + Phosphate + H+ + gamma-L-Glutamylputrescine (rxn05123, EC 6.3.1.11)
- 0.4928 L-Glutamate + 0.7723 Glycine + 0.5051 L-Alanine + 0.6114 L-Lysine + 0.2801 L-Aspartate + 0.3653 L-Arginine + 0.4928 L-Glutamine + 0.4091 L-Serine + 0.2145 L-Methionine + 0.1028 L-Tryptophan + 0.3329 L-Phenylalanine + 0.2097 L-Tyrosine + 0.1073 L-Cysteine + 0.6555 L-Leucine + 0.1546 L-Histidine + 0.3041 L-Proline + 0.2801 L-Asparagine + 0.5807 L-Valine + 0.3526 L-Threonine + 0.5107 L-Isoleucine <=> Protein (rxn05296)
- 2 L-Glutamate + Oxidizedferredoxin <=> 2-Oxoglutarate + L-Glutamine + 2 H+ + Reducedferredoxin (rxn05760, EC 1.4.7.1)
- L-Glutamate <=> Poly-gamma-D-glutamate (rxn05793)
- L-Glutamate + 3,4-Dihydro-2H-Pyrrole-2-carboxylate => 2-Oxoglutarate + Ornithine (rxn05886)
- L-Glutamate + 2-Oxo acid <=> 2-Oxoglutarate + alpha-Amino acid (rxn05977)
- ATP + L-Glutamate + tRNA(Gln) <=> PPi + AMP + Glu-tRNA(Gln) (rxn06436, EC 6.1.1.24)
- ADP + Phosphate + L-Glutamate + Gln-tRNA(Gln) <=> ATP + L-Glutamine + Glu-tRNA(Gln) (rxn06520, EC 6.3.5.7)
- ADP + Phosphate + L-Glutamate + Asn-tRNA(Asn) <=> ATP + L-Glutamine + Asp-tRNA(Asn) (rxn06619, EC 6.3.5.6)
- L-Glutamate + D-erythro-imidazol-glycerol-phosphate <=> L-Glutamine + 5'-Phospho-D-1-ribulosylformimine (rxn06724, EC 2.6.1.-)
- ATP + L-Glutamate + 10-Formyl-THF-L-glutamate <=> ADP + Phosphate + H+ + 10-Formyl-THF-polyglutamate (rxn06882, EC 6.3.2.17)
- ATP + L-Glutamate + tRNA-Glu <=> PPi + AMP + H+ + L-Glutamyl-tRNA-Glu (rxn06937, EC 6.1.1.17, 6.1.1.24)
- ATP + L-Glutamate + Histamine <=> N(alpha)-gamma-L-Glutamylhistamine + Products of ATP breakdown (rxn07458, EC 6.3.2.18)
- L-Glutamate + UDP-L-Ara4O <=> 2-Oxoglutarate + UDP-L-Ara4N (rxn07474, EC 2.6.1.87, 2.6.1.92)
- ATP + L-Glutamate + Putrescine <=> ADP + Phosphate + H+ + gamma-glutamyl-putrescine (rxn08604)
- L-Glutamate + UDP-4-keto-pyranose <=> 2-Oxoglutarate + uridine 5''-diphospho- (rxn09354)
- L-Glutamate + GTP + coenzyme ferredoxin 420-0 <=> Phosphate + GDP + H+ + coenzyme ferredoxin 420-1 (rxn10525)
- L-Glutamate + GTP + coenzyme ferredoxin 420-1 <=> Phosphate + GDP + H+ + coenzyme ferredoxin 420-2 (oxidized) (rxn10526)
- L-Glutamate + GTP + coenzyme ferredoxin 420-2 (oxidized) <=> Phosphate + GDP + H+ + coenzyme ferredoxin 420-3 (rxn10527)
- L-Glutamate + GTP + coenzyme ferredoxin 420-3 <=> Phosphate + GDP + H+ + coenzyme ferredoxin 420-4 (rxn10528)
- L-Glutamate + GTP + coenzyme ferredoxin 420-4 <=> Phosphate + GDP + H+ + coenzyme ferredoxin 420-5 (rxn10529)
- L-Glutamate + GTP + coenzyme ferredoxin 420-5 <=> Phosphate + GDP + H+ + coenzyme ferredoxin 420-6 (rxn10530)
- L-Glutamate + GTP + coenzyme ferredoxin 420-6 <=> Phosphate + GDP + H+ + coenzyme ferredoxin 420-7 (rxn10531)
- ATP + L-Glutamate + tRNA(Gln) <=> PPi + AMP (rxn10536)
- ATP + L-Glutamate + H4MPT <=> ADP + Phosphate + H+ + tetrahydrosarcinapterin (rxn10543, EC 6.3.2.33)
- L-Glutamate + GTP + H4MPT <=> Phosphate + GDP + H+ + tetrahydrosarcinapterin (rxn10544)
- L-Glutamate + N-acetyl-L-2-amino-6-oxopimelase <=> 2-Oxoglutarate + N-acetyl-LL-2,6-diaminopimelate (rxn11155)
- Pyruvate + L-Glutamate <=> 2-Oxoglutarate + D-Alanine (rxn11174)
- 430.6 ATP + 3.6 L-Glutamate + 9.2 Glycine + 8.6 L-Alanine + 7.2 L-Lysine + 3.1 L-Aspartate + 4.1 L-Arginine + 6.4 L-Glutamine + 5.1 L-Serine + 2.5 L-Methionine + 1.7 L-Tryptophan + 3.8 L-Phenylalanine + 2.7 L-Tyrosine + 3.4 L-Cysteine + 8.7 L-Leucine + 1.5 L-Histidine + 3.5 L-Proline + 5.9 L-Asparagine + 7.2 L-Valine + 5.6 L-Threonine + 6.1 L-Isoleucine <=> 430.6 ADP + 430.6 Phosphate + 100 PROT (rxn11295)
- ADP + Phosphate + L-Glutamate + 2 H+ + Asn-tRNA(Asn) <=> H2O + ATP + L-Glutamine + Asp-tRNA(Asn) (rxn11595, EC 6.3.5.6)
- 2 ATP + 2 L-Glutamate + Tetrahydrofolate <=> 2 ADP + 2 Phosphate + 2 H+ + Tetrahydropteroyltri-L-glutamate (rxn12216)
- 2 L-Glutamate + 2 Oxidizedferredoxin <=> 2-Oxoglutarate + L-Glutamine + 2 H+ + 2 Reducedferredoxin (rxn12822, EC 1.4.7.1)
- ATP + L-Glutamate <=> PPi + AMP + L-Glutamyl-tRNA-Glu (rxn13032)
- NAD + L-Glutamate + CMP-KDO <=> NADH + 2-Oxoglutarate + H+ + CMP-8-amino-3,8-dideoxy-D-manno-oct-2-ulosonic acid (rxn13680)
- Pyridoxal phosphate + L-Glutamate <=> 2-Oxoglutarate + Pyridoxamine phosphate (rxn13803)
- L-Glutamate + 2-Amino-2-deoxyisochorismate <=> L-Glutamine + H+ + Chorismate (rxn13982)
- L-Glutamate + 3-Aminopropiononitrile <=> H2O + gamma-Glutamyl-3-aminopropiononitrile (rxn14123, EC 2.3.2.2)
- ATP + L-Glutamate <=> ADP + Phosphate + THF-L-glutamate (rxn15454, EC 6.3.2.17)
- Pyridoxal phosphate + L-Glutamate => L-Glutamine + Glyceraldehyde3-phosphate + D-Ribulose5-phosphate (rxn15678)
- ATP + L-Glutamate + ACP <=> ADP + Phosphate + gamma-L-Glutamyl-ACP (rxn15859, EC 6.2.1.-, 6.2.1.39)
- ATP + L-Glutamate + GABA-ACP <=> ADP + Phosphate + gamma-L-Glutamyl-4-aminobutyryl-ACP (rxn15860, EC 6.2.1.-)
- L-Glutamate + dTDP-4-oxo-2,3,6-trideoxy-D-glucose <=> 2-Oxoglutarate + dTDP-4-amino-2,3,4,6-tetradeoxy-D-glucose (rxn15872, EC 2.6.1.-, 2.6.1.110)
- L-Glutamate + GTP + Coenzyme F420-0 <=> Phosphate + GDP + H+ + Coenzyme F420-1 (rxn16236, EC 6.3.2.31)
- L-Glutamate + GTP + Coenzyme F420-1 <=> Phosphate + GDP + H+ + Coenzyme F420 (rxn16237, EC 6.3.2.34)
- ATP + L-Glutamate + Coenzyme F420 <=> ADP + Phosphate + H+ + Coenzyme F420-3 (rxn16238, EC 6.3.2.32)
- L-Glutamate + LysW-gamma-L-alpha-aminoadipate 6-semialdehyde <=> 2-Oxoglutarate + LysW-gamma-L-lysine (rxn16620, EC 2.6.1.-, 2.6.1.ah)
- ATP + L-Glutamate + GLX-tRNAs <=> PPi + AMP + H+ + GLUTAMYL-GLX-TRNAS (rxn18995, EC 6.1.1.24)
- ATP + L-Glutamate + GLT-tRNAs <=> PPi + AMP + H+ + Charged-GLT-tRNAs (rxn19824, EC 6.1.1.17)
- H2O + L-Glutamate + NAD-P-OR-NOP <=> NH3 + 2-Oxoglutarate + H+ + NADH-P-OR-NOP (rxn19826, EC 1.4.1.3)
- 2 L-Glutamate + 2 Oxidized-ferredoxins <=> 2-Oxoglutarate + L-Glutamine + 2 H+ + 2 Reduced-ferredoxins (rxn19828, EC 1.4.7.1)
- ATP + NADPH + L-Glutamate + H+ <=> NADP + ADP + Phosphate + L-Glutamate5-semialdehyde (rxn20617)
- L-Glutamate + 2-Oxo-3-hydroxy-4-phosphobutanoate <=> 2-Oxoglutarate + 4-(Phosphonooxy)-L-threonine (rxn20631, EC 2.6.1.52)
- ATP + L-Glutamate + ABEE <=> PPi + AMP + H+ + 4-aminobenzoyl-glutamate (rxn21191, EC 6.3.-.-)
- ATP + L-Glutamate + Vanillate <=> PPi + AMP + H+ + N-(4-hydroxy-3-methoxybenzoyl)-L-glutamate (rxn21192, EC 6.3.-.-)
- ATP + L-Glutamate + Benzoate <=> PPi + AMP + H+ + BA-Glu (rxn21193, EC 6.3.-.-)
- ATP + L-Glutamate + 4-Hydroxybenzoate <=> PPi + AMP + H+ + 4HBA-Glu (rxn21194, EC 6.3.-.-)
- L-Glutamate + L-Lysine + L-Arginine + 2 L-Serine + L-Tyrosine + 2 L-Threonine + L-2,4-Diaminobutyrate + 2 N5-formyl-N5-hydroxy-L-ornithine <=> 12 H2O + ferribactin (rxn21417)
- L-Glutamate + H+ + 1-keto-2-phosphorylethylphosphonate => 2-Oxoglutarate + 1-amino-2-phosphorylethylphosphonate (rxn22312, EC 2.6.1.-)
- L-Glutamate + GDP-2-acetamido-2,6-dideoxy-alpha-D-xylo-hexos-4-ulose <=> 2-Oxoglutarate + GDP-4-amino-4,6-dideoxy-alpha-D-N-acetylglucosamine (rxn22644)
- H2O + L-Glutamate + 2 Oxidized-ferredoxins <=> NH3 + 2-Oxoglutarate + 2 H+ + 2 Reduced-ferredoxins (rxn23227)
- ATP + L-Glutamate + BtrI-Acyl-Carrier-Proteins <=> ADP + Phosphate + L-Glutamyl-BtrI-Acyl-Carrier-Prtoeins (rxn23473, EC 6.2.1.-)
- ATP + L-Glutamate + GABA-ACP <=> ADP + Phosphate + 4-gamma-glutamylamino-butanoyl-BtrI (rxn23475, EC 6.2.1.-, 6.2.1.39)
- O2 + S-Adenosyl-L-methionine + L-Glutamate + Gentamicin A2 => S-Adenosyl-homocysteine + 2-Oxoglutarate + H2O2 + H+ + Gentamicin A (rxn23487)
- O2 + L-Glutamate + H+ + Gentamicin X2 => 2-Oxoglutarate + H2O2 + JI-20A (rxn23490)
- O2 + L-Glutamate + H+ + G418 => 2-Oxoglutarate + H2O2 + JI-20B (rxn23492)
- ATP + L-Glutamate + Indoleacetate <=> PPi + AMP + H+ + IAA-Glu (rxn23823, EC 6.3.-.-)
- L-Glutamate + GTP + Coenzyme F420-0 <=> Phosphate + GDP + H+ + coenzyme gamma-F420-1 (rxn24597, EC 6.3.2.31)
- L-Glutamate + GTP + coenzyme gamma-F420-1 <=> Phosphate + GDP + H+ + coenzyme F420-2 (rxn24598, EC 6.3.2.34)
- ATP + L-Glutamate + coenzyme F420-2 <=> ADP + Phosphate + H+ + coenzyme alpha-F420-3 (rxn24604, EC 6.3.2.32)
- L-Glutamate + p-(beta-aminoethyl)phenoxy-methyl-2-(aminomethyl)furan <=> H2O + 4-[N-gamma-L-glutamyl-)-p-(beta-aminoethyl)phenoxy-methyl]-2-(aminomethyl)furan (rxn24632)
- L-Glutamate + 4-[N-gamma-L-glutamyl-)-p-(beta-aminoethyl)phenoxy-methyl]-2-(aminomethyl)furan <=> H2O + 4-[N-gamma-L-glutamyl-gamma-L-glutamyl-)-p-(beta-aminoethyl)phenoxy-methyl]-2-(aminomethyl)furan (rxn24633)
- ATP + L-Glutamate + 2-Propanamine <=> ADP + Phosphate + H+ + GIPA (rxn25245)
- ATP + L-Glutamate + GLN-tRNAs <=> PPi + AMP + H+ + L-glutamyl-tRNAGln (rxn25533)
- ATP + L-Glutamate + tRNAs-Asp-with-queuosine <=> PPi + AMP + 2 H+ + tRNAs-with-glutamylated-queuosine (rxn26345, EC 2.4.1.-)
- ATP + L-Glutamate + alpha-N-Peptidyl-LGlutamate <=> ADP + Phosphate + H+ + CPD0-2471 (rxn26453, EC 6.3.2.-)
- ATP + L-Glutamate + Tetrahydrofolate <=> ADP + Phosphate + H+ + Tetrahydrofolyl-[Glu](2) (rxn27860, EC 6.3.2.17)
- H2O + L-Glutamate + NAD(P) <=> NH3 + 2-Oxoglutarate + NAD(P)H (rxn27885, EC 1.4.1.3)
- L-Glutamate + N-Acetylornithine <=> N-Acetyl-L-glutamate + Ornithine (rxn30081)
- NAD + L-Glutamate => NADH + NH3 + 2-Oxoglutarate (rxn30678)
- NADP + L-Glutamate => NADPH + NH3 + 2-Oxoglutarate (rxn30679, EC 1.4.1.3, 1.4.1.4)
- L-Glutamate + Indoleacetate <=> H2O + IAA-Glu (rxn30814)
- L-Glutamate + tetrahydrodipicolinate => 2-Oxoglutarate + LL-2,6-Diaminopimelate (rxn30924)
- 33 ATP + 26 L-Glutamate + 12 tRNA-Glu <=> 22 PPi + 43 AMP + 6 H+ + 6 L-Glutamyl-tRNA-Glu (rxn31475)
- 0.378 L-Glutamate + 0.74 Glycine + 0.624 L-Alanine + 0.38 L-Lysine + 0.417 L-Aspartate + 0.319 L-Arginine + 0.529 L-Serine + 0.372 L-Methionine + 0.272 L-Tryptophan + 0.336 L-Phenylalanine + 0.307 L-Tyrosine + 0.423 L-Leucine + 0.358 L-Histidine + 0.483 L-Proline + 0.474 L-Valine + 0.467 L-Threonine + 0.423 L-Isoleucine + 0.231 L-Cystine <=> Amino acid (rxn31586)
- 1.527 L-Glutamate + 0.044 Glycine + 1.153 L-Alanine + 5.7e-05 L-Lysine + 0.414 L-Aspartate + 0.096 L-Arginine + 0.612 L-Serine + 0.123 L-Methionine + 0.004 L-Tryptophan + 0.313 L-Phenylalanine + 0.244 L-Tyrosine + 1.509 L-Leucine + 0.091 L-Histidine + 0.762 L-Proline + 0.249 L-Valine + 0.175 L-Threonine + 0.464 L-Isoleucine + 0.031 L-Cystine <=> Protein (rxn31601)
- L-Glutamate + 3-Methyl-2-oxobutanoate <=> 2-Oxoglutarate + Valine (rxn33935, EC 2.6.1.42)
- NAD + L-Glutamate + 2-Isopropylmalate <=> NADH + CO2 + 2-Oxoglutarate + Leucine (rxn33936, EC 1.1.1.85, 2.6.1.42)
- Pyruvate + L-Glutamate <=> 2-Oxoglutarate + Alanine (rxn33940, EC 2.6.1.2)
- ATP + L-Glutamate <=> ADP + Glutamate 5 Phosphate (rxn33944, EC 2.7.2.11)
- L-Glutamate + Oxaloacetate <=> 2-Oxoglutarate + Mitochindrial Aspartate (rxn33947, EC 2.6.1.1)
- L-Glutamate + Oxaloacetate <=> 2-Oxoglutarate + Aspartate (rxn33948, EC 2.6.1.1)
- ATP + NH3 + L-Glutamate <=> ADP + Phosphate + H+ + Glutamine (rxn33952, EC 6.3.1.2)
- L-Glutamate + Chloroplast Phenylpyruvate <=> 2-Oxoglutarate + Phenylalanine (rxn33963, EC 2.6.1.57)
- L-Glutamate + Prephenate <=> 2-Oxoglutarate + Arogenate (rxn33964, EC 2.6.1.57)
- 2 L-Glutamate + 2 Oxidizedferredoxin <=> 2-Oxoglutarate + 2 H+ + Glutamine + 2 Reducedferredoxin (rxn33968, EC 1.4.7.1)
- ATP + NADPH + Acetyl-CoA + 2 L-Glutamate <=> NADP + ADP + Phosphate + CoA + 2-Oxoglutarate + N-Acetylornithine (rxn33986, EC 1.2.1.38, 2.3.1.1)
- H2O + ATP + NADPH + Acetyl-CoA + 2 L-Glutamate <=> NADP + ADP + Phosphate + CoA + 2-Oxoglutarate + Acetate + Ornithine (rxn33990, EC 1.2.1.38, 2.3.1.11)
- L-Glutamate + imidazole acetol-phosphate <=> 2-Oxoglutarate + Histidonol Phosphate (rxn33999, EC 2.6.1.9)
- 2 ATP + L-Glutamate + Glycine + Cysteine => 2 ADP + 2 Phosphate + GSH + 2 H+ (rxn34002, EC 6.3.2.2, 6.3.2.3)
- 8 ATP + 8 NADPH + 8 L-Glutamate + 8 H+ <=> 8 NADP + 8 PPi + 8 AMP + 8 L-Glutamate1-semialdehyde (rxn34011, EC 1.2.1.70, 6.1.1.17)
- L-Glutamate <=> L-Glutamate_biomass (rxn34274)
- ATP + L-Glutamate + 5,10-methylenetetrahydropteroyl tri-L-glutamate <=> ADP + Phosphate + H+ + 5,10-methylenetetrahydropteroyl tetra-L-glutamate (rxn36719, EC 6.3.2.17)
- ATP + L-Glutamate + 5,10-methylenetetrahydropteroyl tetra-L-glutamate <=> ADP + Phosphate + H+ + 5,10-methylenetetrahydropteroyl penta-L-glutamate (rxn36720, EC 6.3.2.17)
- Pyridoxal phosphate + L-Glutamate => L-Glutamine + Glycerone-phosphate + D-Ribulose5-phosphate (rxn38690, EC 2.4.2.-)
- ATP + L-Glutamate + Tetrahydrofolyl-[Glu](2) <=> ADP + Phosphate + H+ + tetrahydropteroyl tri-L-glutamate (rxn38875, EC 6.3.2.17)
- L-Glutamate + dTDP-3-oxo-6-deoxy-alpha-D-glucose <=> 2-Oxoglutarate + dTDP-3-amino-3,6-dideoxy-D-glucose (rxn39717)
- L-Glutamate + dTDP-3-oxo-4,6-dideoxy-alpha-D-glucose <=> 2-Oxoglutarate + dTDP-3-amino-3,4,6-trideoxy-alpha-D-glucose (rxn39718)
- L-Glutamate + UDP-3-ketoglucose <=> 2-Oxoglutarate + UDP-kanosamine (rxn39733)
- H2O + L-Glutamate + 2 Oxidizedferredoxin <=> NH3 + 2-Oxoglutarate + 2 H+ + 2 Reducedferredoxin (rxn39998)
- L-Glutamate + UDP-2-acetamido-2-deoxy-alpha-D-ribo-hex-3-uluronate <=> 2-Oxoglutarate + UDP-2-acetamido-3-amino-2,3-dideoxy-alpha-D-glucuronate (rxn40033, EC 2.6.1.98)
- L-Glutamate <=> Isoglutamate (rxn40042, EC 5.4.3.9)
- ATP + L-Glutamate + Citrate <=> ADP + Phosphate + H+ + beta-Citryl-L-glutamate (rxn40419, EC 6.3.1.17)
- ATP + L-Glutamate + N-Acetyl-L-aspartate <=> ADP + Phosphate + H+ + NAAG (rxn40420, EC 6.3.2.41, 6.3.2.42)
- 2 ATP + 2 L-Glutamate + N-Acetyl-L-aspartate <=> 2 ADP + 2 Phosphate + 2 H+ + N-Acetylaspartylglutamylglutamate (rxn40421, EC 6.3.2.42)
- ATP + L-Glutamate + NAAG <=> ADP + Phosphate + H+ + N-Acetylaspartylglutamylglutamate (rxn40434)
- ATP + L-Glutamate + ACP <=> PPi + AMP + L-glutamyl-glutamyl-carrier-proteins (rxn40880, EC 6.2.1.ah)
- ATP + L-Glutamate + Putrescine => ADP + Phosphate + H+ (rxn41010, EC 6.3.1.11)
- L-Glutamate + formyl hopane <=> 2-Oxoglutarate + 35-aminobacteriohopane-32,33,34-triol (rxn41079)
- L-Glutamate + GDP-4-dehydro-D-rhamnose => H2O + 2-Oxoglutarate + H+ + 2-GDP-[(2S,3S,6R)-5-amino-6-methyl-3,6-dihydro-2H-pyran-3-ol] (rxn41620)
- ATP + L-Glutamate + alpha-Aminoadipate carrier protein LysW <=> ADP + Phosphate + H+ + LysW-L-glutamate (rxn41791, EC 6.3.2.M4)
- 11 ATP + L-Glutamate + L-Lysine + L-Arginine + 2 L-Serine + L-Tyrosine + 2 L-Threonine + L-2,4-Diaminobutyrate + 2 N5-formyl-N5-hydroxy-L-ornithine => H2O + 11 PPi + 11 AMP + 11 H+ + ferribactin (rxn42091)
- 8 NADPH + L-Glutamate + 9 H+ + Glycocyamine + 2 Malonyl-acyl-carrierprotein- + Aminomalonyl-PCP <=> 6 H2O + 8 NADP + CO2 + 2-Oxoglutarate + 2 ACP + Loaded-GdnH (rxn42542)
- ATP + L-Glutamate + Aniline <=> ADP + Phosphate + N-glutamylanilide (rxn44195, EC 6.3.1.18)
- L-Glutamate + CPD-15709 <=> 2-Oxoglutarate + 2-amino-2-deoxy-mannitol-6-phosphate (rxn45147)
- L-Glutamate + validone-7-phosphate <=> 2-Oxoglutarate + validamine 7-phosphate (rxn45255, EC 2.6.1.M1)
- H2O + L-Glutamate + 2 Acceptor + 8-carboxy-8-demethylriboflavin 5'-phosphate <=> CO2 + 2-Oxoglutarate + 2 Donor-H2 + 8-amino-8-demethylriboflavin 5'-phosphate (rxn46093)
- H2O + O2 + L-Glutamate + FMN + 3 Acceptor <=> CO2 + 2-Oxoglutarate + H+ + 3 Donor-H2 + 8-amino-8-demethylriboflavin 5'-phosphate (rxn46238, EC 2.6.1.114)
- L-Glutamate + phosphoserine => Phosphate + H+ + N-[(2S)-2-amino-2-carboxyethyl]-L-glutamate (rxn46252, EC 2.5.1.140)
- L-Glutamate + GDP-4-dehydro-D-rhamnose <=> NH3 + 2-Oxoglutarate + GDP-4-dehydro-3,6-dideoxymannose (rxn46362, EC 4.2.1.168)
- ATP + L-Glutamate + UDP-N-acetylmuramoyl-L-alanine <=> ADP + Phosphate + H+ + UDP-N-acetyl-alpha-D-muramoyl-L-alanyl-L-glutamate (rxn47267, EC 6.3.2.aa)
- L-Glutamate + (2R,4R,5R,6S)-2,4,5-trihydroxy-6-[(1S)-1-hydroxy-2-oxoethyl]oxane-2-carboxylate <=> 2-Oxoglutarate + 8-amino-3,8-dideoxy-D-manno-2-octulosonate (rxn47366, EC 2.6.1.109)
- L-Glutamate => L-Glutamine + Chorismate (rxn47399, EC 2.6.1.85)
- ATP + L-Glutamate + Tyramine <=> ADP + Phosphate + H+ + gamma-glutamyltyramine (rxn47516, EC 6.3.4.24)
- L-Glutamate + 5-Formiminotetrahydrofolate <=> N-Formimino-L-glutamate + THF-GLU-N (rxn47589, EC 2.1.2.5)
- ATP + L-Glutamate + ACP <=> PPi + AMP (rxn47701)
- ATP + L-Glutamate + GLT-tRNAs <=> PPi + AMP (rxn47732, EC 6.1.1.17)
- ATP + L-Glutamate + H+ => PPi + (L-glutamyl)adenylate (rxn48280)
- 8 NADPH + L-Glutamate + 10 H+ + Carbamoylphosphate + Glycocyamine + 2 Malonyl-acyl-carrierprotein- + Aminomalonyl-PCP <=> 5 H2O + 8 NADP + Phosphate + CO2 + 2-Oxoglutarate + 3 ACP + (2S,3S,7R)-2,3-diamino-8-(1-carbamoyl-2-iminoimidazolidin-4-yl)-7-hydroxyoctanoate (rxn48391)
- ATP + L-Glutamate + (6S)-5,6,7,8-tetrahydrofolyl-(gamma-L-Glu)(n) <=> ADP + Phosphate + H+ + (6S)-5,6,7,8-tetrahydrofolyl-(gamma-L-Glu)(n+1) (rxn48625)
- 2 L-Glutamate + 2 oxidized [2Fe-2S]-[ferredoxin] <=> 2-Oxoglutarate + L-Glutamine + 2 H+ + 2 reduced [2Fe-2S]-[ferredoxin] (rxn48735)
- ATP + L-Glutamate + tRNA(Glx) <=> PPi + AMP + L-glutamyl-tRNA(Glx) (rxn49205)
- H2O + L-Glutamate + 2 oxidized [2Fe-2S]-[ferredoxin] <=> NH3 + 2-Oxoglutarate + 2 H+ + 2 reduced [2Fe-2S]-[ferredoxin] (rxn50058)
- ATP + L-Glutamate + coenzyme F420-2 <=> ADP + Phosphate + H+ + Coenzyme F420-3 (rxn51532)
- ATP + L-Glutamate + Hydroxylamine => ADP + Phosphate + L-5-N-hydroxyglutamine (rxn52157)
- ATP + L-Glutamate + tRNA-Glu <=> PPi + AMP + Glu-tRNA(Gln) (rxn53088)
- L-Glutamate + GTP + oxidized coenzyme F420-(gamma-L-Glu)(n) <=> Phosphate + GDP + H+ + oxidized coenzyme F420-(gamma-L-Glu)(n+1) (rxn53105)
- ATP + L-Glutamate + 10-formyltetrahydrofolyl-(gamma-L-Glu)(n) <=> ADP + Phosphate + H+ + 10-formyltetrahydrofolyl-(gamma-L-Glu)(n+1) (rxn53219)
- ATP + L-Glutamate + (6R)-5,10-methylenetetrahydrofolyl-(gamma-L-Glu)(n) <=> ADP + Phosphate + H+ + (6R)-5,10-methylenetetrahydrofolyl-(gamma-L-Glu)(n+1) (rxn53220)
- ATP + L-Glutamate + [amino-group carrier protein]-C-terminal-L-glutamate <=> ADP + Phosphate + H+ + [amino-group carrier protein]-C-terminal-gamma-(L-glutamyl)-L-glutamate (rxn53339)
- ATP + L-Glutamate + holo-[BtrI ACP] <=> ADP + Phosphate + gamma-L-glutamyl-[BtrI ACP] (rxn53603)
- ATP + L-Glutamate + 4-aminobutanoyl-[BtrI ACP] <=> ADP + Phosphate + H+ + 4-(gamma-L-glutamylamino)butanoy-[BtrI ACP] (rxn53604)
- H2O + O2 + L-Glutamate + FMN + 3 Sulfur-Acceptors <=> CO2 + 2-Oxoglutarate + 7 H+ + 3 Donor-H2 + 8-amino-8-demethylriboflavin 5'-phosphate (rxn53804)
- H2O + L-Glutamate + 2 Sulfur-Acceptors + 8-carboxy-8-demethylriboflavin 5'-phosphate <=> CO2 + 2-Oxoglutarate + 4 H+ + 2 Donor-H2 + 8-amino-8-demethylriboflavin 5'-phosphate (rxn54041)
- ATP + L-Glutamate + L-propargylglycine <=> ADP + Phosphate + H+ + L-gamma-glutamyl-L-propargylglycine (rxn54755)
- ATP + L-Glutamate + L-glutamyl-[protein] <=> ADP + Phosphate + H+ + gamma-L-glutamyl-L-glutamyl-[protein] (rxn54807)
- ATP + L-Glutamate + (L-glutamyl)(n)-gamma-L-glutamyl-L-glutamyl-[protein] <=> ADP + Phosphate + H+ + (L-glutamyl)(n+1)-gamma-L-glutamyl-L-glutamyl-[protein] (rxn54808)
- ATP + L-Glutamate + holo-[peptidyl-carrier protein] <=> PPi + AMP + L-glutamyl-[peptidyl-carrier protein] (rxn55259)
- O2 + L-Glutamate + 2-Oxoglutarate => CO2 + Succinate + 3-Hydroxy-L-glutamate (rxn55938)
- L-Glutamate + DMAPP => PPi + prekainate (rxn56324)
- L-Glutamate + Geranyldiphosphate => PPi + N-geranyl-L-glutamate (rxn56475)
- L-Glutamate + Glycerone-phosphate <=> 2-Oxoglutarate + (S)-serinol phosphate (rxn56736)
- 12 ATP + L-Glutamate + L-Lysine + L-Aspartate + Ornithine + L-Phenylalanine + L-Cysteine + L-Leucine + L-Histidine + L-Asparagine + 3 L-Isoleucine => H2O + 12 PPi + 12 AMP + 12 H+ + Bacitracin A (rxn56737)
- ATP + L-Glutamate + Protein-alpha-L-Glutamates <=> ADP + Phosphate + H+ + gamma-L-glutamyl-L-glutamate residue (rxn57103)
- L-Glutamate + GTP + coenzyme F420-2 <=> Phosphate + GDP + H+ + Coenzyme F420-3 (rxn57147)
- ATP + L-Glutamate + Isochorismate <=> PPi + AMP + H+ + isochorismoyl-L-glutamate (rxn57204)
- L-Glutamate + 6-N-(4'-dehydro-L-glycero-beta-D-manno-heptosyl)-adenine <=> 2-Oxoglutarate + 6-N-(4'-amino-L-glycero-beta-D-manno-heptosyl)-adenine (rxn58044)
- 8 NADPH + L-Glutamate + 10 H+ + 2 Malonyl-CoA + Aminomalonyl-PCP + guanidinoacetyl-[polyketide synthase] <=> 5 H2O + 8 NADP + 2 CoA + CO2 + 2-Oxoglutarate + ACP + Loaded-GdnH (rxn58051)
- 11 ATP + L-Glutamate + L-Lysine + L-Arginine + 2 L-Serine + L-Tyrosine + 2 L-Threonine + Myristoyl-CoA + L-2,4-Diaminobutyrate + 2 N5-formyl-N5-hydroxy-L-ornithine => H2O + CoA + 11 PPi + 11 AMP + 12 H+ + myristoylated pyoverdine intermediate (rxn58261)
- ATP + L-Glutamate + Protein-alpha-L-Glutamates <=> ADP + Phosphate + H+ + a [beta-tubulin]-(gamma-(poly-alpha-L-glutamyl)-L-glutamyl)-L-glutamate (rxn58402)
- L-Glutamate + ADP-6''-oxo-D-glycero-alpha-D-galacto-heptose <=> 2-Oxoglutarate + ADP-6''-amino-6''-deoxy-D-glycero-alpha-D-galacto-heptose (rxn58488)
- ATP + L-Glutamate + Protein-alpha-L-Glutamates <=> ADP + Phosphate + H+ + a  [tubulin]-(gamma-(poly-alpha-L-glutamyl)-L-glutamyl)-L-glutamate (rxn58526)
- L-Glutamate + GTP + oxidized coenzyme F420-6 <=> Phosphate + GDP + H+ + oxidized coenzyme F420-7 (rxn58661)
- NH3 + 2 L-Glutamate + H+ => H2O + 2 L-Glutamine + Chorismate (rxn58695)
- ATP + L-Glutamate + gamma-L-glutamyl-L-glutamate residue <=> ADP + Phosphate + H+ + a [tubulin]-(alpha-glutamyl-gamma-L-glutamyl)-L-glutamate (rxn58922)
- ATP + L-Glutamate + L-Alanine <=> ADP + Phosphate + H+ + gamma-L-Glutamyl-D-alanine (rxn58932)
- ATP + L-Glutamate + gamma-L-glutamyl-L-glutamate residue <=> ADP + Phosphate + H+ + a [beta-tubulin]-(alpha-L-glutamyl-gamma-L-glutamyl)-L-glutamate (rxn58972)
- L-Glutamate + GTP + Coenzyme F420-3 <=> Phosphate + GDP + H+ + oxidized coenzyme F420-4 (rxn59003)
- L-Glutamate + methanopterin <=> H2O + alpha-glutamyl-methanopterin (rxn59433)
- L-Glutamate + Pyruvophenone <=> 2-Oxoglutarate + Cathinone (rxn59506)
- ATP + L-Glutamate + tetrahydropteroate <=> ADP + Phosphate + H+ + Tetrahydrofolate (rxn59525)
- ATP + L-Glutamate + (S)-2-Aminobutanoate <=> ADP + Phosphate + H+ + gamma-L-glutamyl-(S)-2-aminobutanoate (rxn59584)
- L-Glutamate + GTP + oxidized coenzyme F420-7 <=> Phosphate + GDP + H+ + oxidized coenzyme F420-8 (rxn59797)
- ATP + L-Glutamate + a [tubulin]-(alpha-glutamyl-gamma-L-glutamyl)-L-glutamate <=> ADP + Phosphate + H+ + a  [tubulin]-(gamma-(poly-alpha-L-glutamyl)-L-glutamyl)-L-glutamate (rxn59901)
- L-Glutamate + GTP + oxidized coenzyme F420-4 <=> Phosphate + GDP + H+ + oxidized coenzyme F420-5 (rxn59943)
- L-Glutamate + myxochelin aldehyde intermediate <=> 2-Oxoglutarate + Myxochelin B (rxn59980)
- ATP + L-Glutamate + a [beta-tubulin]-(alpha-L-glutamyl-gamma-L-glutamyl)-L-glutamate <=> ADP + Phosphate + H+ + a [beta-tubulin]-(gamma-(poly-alpha-L-glutamyl)-L-glutamyl)-L-glutamate (rxn60051)
- L-Glutamate + N5-Formyl-THF-Glu-N <=> H+ + N-formyl-L-glutamate + THF-GLU-N (rxn60562)
- L-Glutamate + GTP + oxidized coenzyme F420-5 <=> Phosphate + GDP + H+ + oxidized coenzyme F420-6 (rxn60717)
- ATP + L-Glutamate + THF-GLU-N <=> ADP + Phosphate + THF-GLU-N (rxn60832)
- ATP + L-Glutamate + FORMYL-THF-GLU-N <=> ADP + Phosphate + FORMYL-THF-GLU-N (rxn60833)
- ATP + L-Glutamate + Poly-Gamma-D-Glutamate <=> ADP + Phosphate + Poly-Gamma-D-Glutamate (rxn60834)
- ATP + L-Glutamate + N5-Formyl-THF-Glu-N <=> ADP + Phosphate + N5-Formyl-THF-Glu-N (rxn60835)
- ATP + L-Glutamate + METHYLENE-THF-GLU-N <=> ADP + Phosphate + METHYLENE-THF-GLU-N (rxn60836)